dichlorochromopyrrolate synthase
Rhea reaction RHEA:27393

Enzyme classification: EC 1.21.98.2, dichlorochromopyrrolate synthase
Equation: 2 3-(7-chloroindol-3-yl)-2-iminopropanoate + H2O2 = dichlorochromopyrrolate + NH4(+) + 2 H2O + H(+)
Left side:
- 2 x 3-(7-chloroindol-3-yl)-2-iminopropanoate [2-iminio-3-(7-chloroindol-3-yl)propionate]: CHEBI:59194; formula C11H9ClN2O2, charge 0; SMILES [NH2+]=C(Cc1c[nH]c2c(Cl)cccc12)C(=O)[O-]
- H2O2 [hydrogen peroxide]: CHEBI:16240; formula H2O2, charge 0; SMILES OO
Right side:
- dichlorochromopyrrolate: CHEBI:59198; formula C22H11Cl2N3O4, charge -2; SMILES O=C([O-])c1[nH]c(C(=O)[O-])c(-c2c[nH]c3c(Cl)cccc23)c1-c1c[nH]c2c(Cl)cccc12
- NH4(+) [ammonium]: CHEBI:28938; formula H4N, charge 1; SMILES [NH4+]
- H(+) [hydron]: CHEBI:15378; formula H, charge 1; SMILES [H+]
- 2 x H2O [water]: CHEBI:15377; formula H2O, charge 0; SMILES O
Reaction SMILES (left to right): [NH2+]=C(CC1=CNC2=C1C=CC=C2Cl)C(=O)[O-].[NH2+]=C(CC1=CNC2=C1C=CC=C2Cl)C(=O)[O-].[H]OO[H]>>O=C([O-])C1=C(/C2=C/NC3=C(Cl)C=CC=C32)C(/C2=C/NC3=C(Cl)C=CC=C32)=C(C(=O)[O-])N1.[H][N+]([H])([H])[H].[H]O[H].[H]O[H].[H+]
Status: approved, chemically balanced.
Cross-references: MetaCyc RXN-16966; KEGG R09566
Comment: Multi-step reaction: RHEA:51028 and RHEA:51032.

Enzymes curated in Swiss-Prot (1 proteins, 1 organisms):
- Lentzea aerocolonigenes (Lechevalieria aerocolonigenes) (Saccharothrix aerocolonigenes): rebD, Dichlorochromopyrrolate synthase (Q8KHV6; experimental; PMID:16313168, PMID:25837855)

Literature: PMID:25837855, PMID:16313168, PMID:16417354
